Schematic overview of the role of macrophage-localized Alox15/PPARG pathway in the development of l-NAME-induced hypertension
Role of macrophage PPARγ in experimental hypertension. Tamas Kriska, et al. Am J Physiol Heart Circ Physiol. 2014 Jan 1;306(1):H26-H32. PMC3920151, F6

Schematic overview of the role of macrophage-localized Alox15/PPARγ pathway in the development of l-NAME-induced hypertension. In WT mice (left), Alox15 (12/15-LO) generates endogenous PPARγ agonists 15-hydroxyeicosatetraenoic acids (15-HETE) or 13-hydroxyoctadecadienoic acids (13-HODE) from arachidonic acid (AA) or linoleic acid (LA), respectively, which activate PPARγ, increasing the expression of PPARγ-regulated genes such as CD36 and l-NAME-induced hypertension. Hypertension develops. Genetic disruption of the Alox15 gene (middle) eliminates the synthesis of these PPARγ agonists, which downregulates PPARγ and PPARγ-regulated genes like CD36. Hypertension does not occur with l-NAME. In Alox15−/− mice (right), externally added PPARγ agonists such as thioglycollate, 15-HETE/13-HODE, or other unknown compounds dramatically upregulate both PPARγ and PPARγ-regulated genes like CD36, restoring the development of l-NAME hypertension. NO, nitric oxide; LO, lipoxygenase.

Candidate Mus musculus genes, from OCR of the figure and alias matching: Alox15, Cd36, Scom
